A compound

Properties
  Formula: C21H20O10
  Exact mass: 432.1056
  Mol weight: 432.38

Reactions
  UDP-glucose + this compound <=> Isovitexin 2''-O-beta-D-glucoside + UDP (R03686, EC 2.4.1.106)
  Apigenin <=> this compound (R06825)
  this compound <=> Isovitexin 2''-O-arabinoside (R08126)

Pathways
  Flavone and flavonol biosynthesis (map00944)

Classification
  Lipids > PK  Polyketides > PK12 Flavonoids > PK1211 Flavones and Flavonols
  Phytochemical compounds > Flavonoids > Flavonoids > Flavones
  Glycosides > C-glycosides
  Dietary phytochemicals [br08012.html] > Flavonoids

This compound is Isovitexin.
KEGG compound C01714
Also called: Saponaretin; Apigenin-6-C-glucoside; 6-C-Glucosylapigenin; Apigenin 6-C-glucoside

Cross-references
  CAS: 38953-85-4
  PubChem: 4851
  ChEBI: 18330
  LIPIDMAPS: LMPK12110338
  KNApSAcK: C00001059
  J-GLOBAL: J16.502F
